# The Mercuric Ion Pore (Mer) Superfamily (TC 1.A.72)

Transporter Classification Database family. Class 1: Channels/Pores; subclass 1.A: α-Type Channels. Superfamily: Mercuric Ion Pore (Mer) Superfamily.

The Mercuric Ion Pore (Mer) Superfamily

The MerF protein encoded on plasmid pMER327/419 is an 81 residue polypeptide with two putative TMSs (Barkay et al., 2003). It catalyzes uptake of Hg2+ in preparation for reduction by mercuric reductase. The MerF gene is found on mercury resistant plasmids from many Gram-negative bacteria, but the sequence of the protein from these plasmids is the same. Its two TMSs show limited sequence similarity with the first two TMSs of MerT (TC#1.A.72.3) and MerC (TC# 1.A.72.4). Some members of the MerF family have been designated MerH (Wilson et al., 2000).

The MerTP permeases catalyze uptake into bacterial cells of Hg2+ in preparation for its reduction by the MerA mercuric reductase. The Hgo produced by MerA is volatile and passively diffuses out of the cell. The merT and merP genes are found on mercury resistance plasmids and transposons of Gram-negative and Gram-positive bacteria but are also chromosomally encoded in some bacteria. MerT consists of about 130 amino acids and has 3 transmembrane helical segments. Evidence for direct interactions between the cytoplasmic face of MerT and theN-terminus of MerA have been presented (Schué et al. 2009). Operon analyses have been reported by Barkay et al., 2003Miller,1999Velasco et al., 1999

MerP is a periplasmic Hg2+ -binding receptor of about 70-80 amino acids, synthesized with a cleavable N-terminal leader. It is homologous to the N-terminal heavy metal binding domains of the Copper-and cadmium-transporting P-type ATPases. The 3-D structure of MerP from Ralstonia metallidurans has been solved to 2 Å resolution (Serre et al., 2004Qian et al.,1998). It is 91 aas long with its leader sequence, is monomeric, and binds a single Hg2+ion. Hg2+ is bound to a sequence GMTCXXC found in metallochaperones as well as metal-transporting ATPases. The fold is βαββαβ, called the ''ferridoxin-like fold''.

MerT homologues have been identified in which the 3 TMS MerT is fused to a MerP ''heavy metal associated'' (HMA) domain possibly via a linker region that includes a fourth TMS (see 1.A.72.3.3). HMA domains of ~30 aas are found in MerP, copper chaperone proteins, mercuric reductase, and at the N-termini of both copper and heavy metal P-type ATPases, sometimes in multiple copies.

The MerC protein encoded on the IncJ plasmid pMERPH of the Shewanella putrefaciens mercuric resistance operon is 137 amino acids in length and possesses four putative transmembrane α-helical spanners (TMSs). It has been shown to bind and take up Hg2+ ions. merC genes are encoded on several plasmids of Gram-negative bacteria and may also be chromosomally encoded. MerC proteins are homologous to other bacterial Hg2+ bacterial transporters ( Inoue et al., 1990; Peters et al., 1991; Mok et al., 2011; Yamaguchi et al., 2007).

The merE gene of transposon Tn21, a pE4 plasmid that contained the merR gene of plasmid pMR26 from Pseudomonas strain K-62, and the merE gene of Tn21 from the Shigella flexneri plasmid NR1 (R100) conferred hypersensitivity to CH3Hg2+ and Hg2+, taking up significantly more CH3Hg2+ and Hg2+ than the isogenic strain (Kiyono et al. 2009). The MerE protein encoded by pE4 was localized in the membrane cell fraction, but not in the soluble fraction. Kiyono et al. (2009) suggested that the merE gene is a broad mercury transporter mediating the transport of both CH3Hg2+ and Hg2+ across the bacterial membrane.

The common origin of all Mer superfamily members has been established (Mok et al., 2011). The common elements are included in TMSs 1-2.

The transport reaction catalyzed by Mer Superfamily members is:

Hg2+ or methyl-Hg2+ (out) → Hg2+ or methyl-Hg2+ (in)